A compound

Properties
Formula: C16H21NO3
Exact mass: 275.1521
Mol weight: 275.3428

Classification
Anatomical Therapeutic Chemical (ATC) classification > S SENSORY ORGANS > S01 OPHTHALMOLOGICALS > S01F MYDRIATICS AND CYCLOPLEGICS > S01FA Anticholinergics > S01FA05 this compound
Drug groups > Neuropsychiatric agent > DG01491  Muscarinic cholinergic receptor antagonist > DG01142  this compound

This compound is Homatropine.
KEGG compound C07814

Comment
ATC code: S01FA05
Drug group: DG01142

Cross-references
CAS: 87-00-3
PubChem: 10016
ChEBI: 5747
NIKKAJI: J231.239E
